C1QA: innate immunity interactions
Curated in InnateDB. Organism: Homo sapiens.

Complex of 103 interactors (physical association). anti bait coimmunoprecipitation, peripheral blood, PMID 22278372
Complex of 4 interactors (physical association). solid phase assay, PMID 9407058
Complex of 4 interactors (physical interaction). affinity chromatography technology, PMID 18179772
Complex of 4 interactors (physical interaction). proximity enzyme linked immunosorbent assay, PMID 22386596; surface plasmon resonance array, PMID 22386596
ELANE interacts with C1QA (physical association). two hybrid, PMID 19506020
PTX3 physically interacts with C1QA (physical interaction). solid phase assay, PMID 12645945